RAPGEF5 (Rap guanine nucleotide exchange factor (GEF) 5)
Signalling relations curated in SPIKE. Organism: Homo sapiens.

Member of: GEFs (family)